Text mining of the figure suggests these Homo sapiens genes: SOX4, NT5E, PTK6, ZEB2, DAB2, S100A4, SMAD2

Caption: Regulation of EMT by miR-187. TGFβ is an inducer of EMT via Smad and non-Smad pathways, such as MAPK and PI3K/AKT. MiR-187 activated the mitogen-activated protein kinase (MAPK) pathway through the phosphorylation of ERK and phosphatidylinositol 3-kinase/protein kinase B (PI3K/AKT) signaling via the phosphorylation of AKT. MiR-187 inhibited the expression of TGFβ by inhibiting the three target genes of SOX4, NT5E and PTK6. TGFβ works positively by promoting Smad2 phosphorylation, thereby activating Smad signaling and inducing EMT. In addition to PTRT, ZEB2, Dab2 and S100A4, the three downstream target genes of miR-187, all promoted EMT. EMT: epithelial-to-mesenchymal transition.
Paper: Role and mechanism of miR-187 in human cancer. Weiwei Peng, et al. Am J Transl Res. 2020;12(9):4873-4884. PMC7540151, F3
Pathway figure: EMT by miR-187
